# Abl1 (Abl proto-oncogene 1, non-receptor tyrosine kinase)

Organism: Mus musculus
Source: PhosphoSitePlus regulatory sites

Modified sites with a known effect (5):
- Y226 phosphorylation: KRNKPTIyGVSPNYD | function: phosphorylation; enzymatic activity, induced | process: carcinogenesis, induced; translation, induced | note: induces YB1 phosphorylation | PMID 10964922; 11847100; 12748290; 36044842
- Y232 phosphorylation: IYGVSPNyDKWEMER | function: activity, induced | PMID 12149456
- Y245 phosphorylation: KRNKPTIyGVSPNYD | process: autophagy, inhibited | note: mitophagy inhibited;  induces oxidative stress injury | PMID 36406767
- Y393 phosphorylation: RLMTGDTyTAHAGAK | domain PK_Tyr_Ser-Thr | function: phosphorylation; enzymatic activity, induced | process: cytoskeletal reorganization; signaling pathway regulation | note: induces phosphorylation of Doublecortin, induces Abl/Dcx signaling and hence neuritogenesis | PMID 10964922; 11847100; 12748290; 31914386
- T547 phosphorylation: EQKDAPDtPELLHTK | function: enzymatic activity, induced | process: cytoskeletal reorganization | PMID 15632178

Protein type: EC 2.7.10.2; KINASE; Kinase, protein; Oncoprotein; Protein kinase, TK; Protein kinase, tyrosine (non-receptor)
UniProt: P00520
